Category: cytokine receptor
Organism: Homo sapiens
Source: CellPhoneDB, functional category of intercellular communication
Parent category: receptor

Members (47):
CD27, CD44, CD74, CSF2RA, CSF2RB, CSF3R, EPOR, FLT3, IL10RA, IL10RB, IL11RA, IL12RB1, IL12RB2, IL13RA1, IL13RA2, IL15RA, IL17RA, IL17RB, IL17RC, IL17RE, IL18R1, IL18RAP, IL1R1, IL1R2, IL1RAP, IL1RAPL1, IL1RL1, IL1RL2, IL20RA, IL20RB, IL21R, IL22RA1, IL23R, IL27RA, IL2RA, IL2RB, IL2RG, IL3RA, IL4R, IL5RA, IL6R, IL6ST, IL7R, IL9R, LIFR, MPL, OSMR